Relations of Homo sapiens OSBPL2 in Comparative Toxicogenomics Database, through Pathway Commons
Pathway Commons computed the links between genes from records about chemicals. Many just mean that two genes share a chemical or a treatment in the cited papers.

OSBPL2 has its expression controlled by NOG [PMID 27188386].
OSBPL2 is affected by 2,2',4,4'-Tetrabromodiphenyl ether [PMID 31675489]; 2,3,7,8-tetrachlorodibenzodioxine [PMID 19933214, 22903824, 32109520]; 2,4,6-tribromophenol [PMID 31675489]; 2,4-dibromophenyl 2,4,6-tribromophenyl ether [PMID 31675489]; 2-methylcholine [PMID 21179406]; 3,3',5,5'-tetrabromobisphenol A [PMID 31675489]; 5-aza-2'-deoxycytidine [PMID 23300844]; Enterolactone [PMID 19167446]; acrolein [PMID 32699268]; aflatoxin B1 [PMID 30157460]; alpha-pinene [PMID 32699268]; atrazine [PMID 22378314]; benzo[a]pyrene [PMID 21715664, 26238291]; bisphenol A [PMID 31601247, 31675489]; bortezomib [PMID 20977926]; cisplatin [PMID 23300844]; cobalt dichloride [PMID 19376846, 24386269]; coumestrol [PMID 19167446]; cyclosporin A [PMID 20106945, 25562108]; dorsomorphin [PMID 27188386]; ethyl methanesulfonate [PMID 23649840]; methotrexate [PMID 24449571]; methyl methanesulfonate [PMID 23649840]; ozone [PMID 32699268]; sunitinib [PMID 31533062].
OSBPL2 is affected by trichostatin A [PMID 24935251, 26272509, 27188386]; urethane [PMID 28818685]; valproic acid [PMID 21427059, 23179753]; volatile organic compound [PMID 32699268].